Protein: Emd (emerin)
Species: Mus musculus
Database: PhosphoSitePlus regulatory sites
Protein type: Cytoskeletal; Membrane protein, integral
UniProt: O08579

Modified sites with a known effect (2):
- Y75 phosphorylation: AAVDSDMyDLPKKED | process: cell motility, induced; transcription, induced; cytoskeletal reorganization | note: Y75F and Y96F had reduced expression of vinculin and SRF.; mechanical adaptation of isolated nuclei to force | PMID 24609268
- Y96 phosphorylation: KDYNDDYyEESYLTT | process: cell motility, induced; transcription, induced; cytoskeletal reorganization | note: Y75F and Y96F had reduced expression of vinculin and SRF.; mechanical adaptation of isolated nuclei to force | PMID 24609268
